Organism: Homo sapiens
Modification: acetylation

Substrates and sites (the sources may list a subunit or partner of the modifying enzyme):
H3-3B: Lys10 [SIGNOR; PMID 34811519]; Lys15 [SIGNOR; PMID 34811519]
H3-4: Lys10 [SIGNOR; PMID 34811519]; Lys15 [SIGNOR; PMID 34811519]
H3-5: Lys10 [SIGNOR; PMID 34811519]; Lys15 [SIGNOR; PMID 34811519]
H3-7: Lys10 [SIGNOR; PMID 34811519]; Lys15 [SIGNOR; PMID 34811519]
H3C13: Lys10 [SIGNOR; PMID 34811519]; Lys15 [SIGNOR; PMID 34811519]
H3C3: Lys10 [SIGNOR; PMID 34811519]; Lys15 [SIGNOR; PMID 34811519]
H3Y1: Lys10 [SIGNOR; PMID 34811519]
H3Y2: Lys10 [SIGNOR; PMID 34811519]

Enzyme: TAF1A
Protein name: TATA box-binding protein-associated factor RNA polymerase I subunit A